Category: BARDET-BIEDL SYNDROME 14 (disorder)
Organism: Homo sapiens
Source: DisGeNet, disease

Members (2):
- CEP290, TMEM67